RGS18 (Homo sapiens): relations recorded in PhosphoSitePlus

RGS18 has its phosphorylation controlled by PRKACA [PMID 22234696, 24244663]; PRKG1 [PMID 22234696, 24244663].